MNXR183718: reaction in the MetaNetX namespace

Reaction: diphosphate + AMP = ATP + L-cysteine + a [PchF non-ribosomal peptide synthase protein]
Not balanced or not checked.
EC numbers: 6.2.1.aa

The same reaction in each source database:
- ModelSEED rxn40870: ATP + L-Cysteine + PchF = PPi + AMP
